Pathway figure: Putative pathways of catecholamine autotoxicity in a dopaminergic neuron
Paper: Catecholamine autotoxicity. Implications for pharmacology and therapeutics of Parkinson disease and related disorders. David S. Goldstein, et al. Pharmacol Ther. ;144(3):268-282. PMC4591072, Fig. 1

Caption: Overview of putative pathways of catecholamine autotoxicity in a dopaminergic neuron. Dopamine (DA) is formed in the cytosol from the action of L-aromatic-amino-acid decar-boxylase (LAAAD) on DOPA, which is the immediate product of the rate-limiting enzymatic step in DA synthesis, hydroxylation of tyrosine mediated by tyrosine hydroxylase (TH). Cytosolic DA can auto-oxidize spontaneously or undergo enzymatic oxidation catalyzed by monoamine oxidase-A (MAO-A) in the outer mitochondrial membrane; however, the main fate of cytosolic DA is vesicular uptake via the type 2 vesicular monoamine transporter (VMAT2). Vesicular DA (DAV) can leak from the vesicles into the cytosol or undergo exocytotic release. Most of released DA is taken back up into the cytosol via the cell membrane DA transporter (DAT). The action of MAO-A on cytosolic DA yields hydrogen peroxide (H2O2) and 3,4-dihydroxyphenylacetaldehyde (DOPAL). H2O2 reacts with metal ions to produce reactive oxygen species (in this case hydroxyl ions), resulting in oxidative injury including peroxidation of lipid membranes. DOPAL cross-links with amino acids in proteins; this can inactivate enzymes (e.g., TH) and transporters. DOPAL is detoxified mainly by aldehyde dehydrogenase (ALDH) to form 3,4-dihydroxyphenylacetic acid (DOPAC). A minor pathway of metabolism (not shown) is enzyme-catalyzed reduction to form 3,4-dihydroxyphenylethanol. Stimulatory relationships are indicated by (+) and inhibitory relationships by (−). De-stabilizing positive feedback loops are indicated when all signs in a loop are +.
